doramapimod
Mus musculus, Comparative Toxicogenomics Database, MeSH C452139

Doramapimod results in increased expression of mRNA:
- Abcc2, Akr1b7, CES3, Cyp2a4, Cyp2a5, Egr1, Gclc, Gpx2, Gsta1, Gsta2, Gstm2, Gstm3, Meig1, Mt1, Nqo1, Pfn2, Pparg, Prm2, Slc7a11, Srxn1, Zfp324 (PMID 21328587)

Doramapimod results in decreased expression of mRNA:
- Ahsg, Apoa4, C1qa, C1qb, Ca3, Cd5l, Cd74, Clec1b, Ctss, Fcgr2b, G6pc1, H2-Ab1, Hp, Serpina1a, Serpina1c, Spsb1, Vsig4, Wfdc15b (PMID 21328587)

Interactions in context:
- doramapimod inhibits the reaction [nivalenol results in increased secretion of TNF protein] (PMID 38616237)

Effects on cell and tissue processes:
- doramapimod inhibits the reaction [[nivalenol affects cytokine production] which results in increased secretion of TNF protein], in Dendritic Cells, Cell Line (PMID 38616237)
- doramapimod inhibits the reaction [[Lipopolysaccharides affects nitric oxide transport] which results in increased export of Nitric Oxide], in RAW 264.7 Cells (PMID 28629242)
